Aspirin (part 2 of 3)
Homo sapiens, Comparative Toxicogenomics Database, MeSH D001241

- GAS6 protein affects the susceptibility to Aspirin (PMID 16999853)
- GP1BA polymorphism affects the susceptibility to Aspirin (PMID 17630485)
- GP1BA polymorphism results in increased susceptibility to Aspirin (PMID 19250145)
- GP1BA SNP results in decreased susceptibility to Aspirin (PMID 17245331)
- GP6 gene polymorphism results in decreased susceptibility to Aspirin (PMID 16493486)
- GSTM1 mutant form affects the susceptibility to Aspirin (PMID 16433794)
- Aspirin promotes the reaction [H4C16 protein modified form binds to PLAUR promoter] (PMID 16893520)
- HDAC3 inhibits the reaction [Aspirin results in increased acetylation of and results in increased activity of NOS3 protein] (PMID 20705923)
- Aspirin inhibits the reaction [HGF results in increased activity of MAPK1 protein] (PMID 11981761)
- Aspirin inhibits the reaction [HGF results in increased activity of MAPK3 protein] (PMID 11981761)
- Aspirin inhibits the reaction [HGF results in increased expression of MMP9] (PMID 11981761)
- HLA-DRB1 gene SNP affects the susceptibility to Aspirin (PMID 20485159)
- Aspirin inhibits the reaction [HMGB1 protein results in increased expression of PTGS2 protein] (PMID 34755645)
- Aspirin inhibits the reaction [HMGB1 protein results in increased phosphorylation of MAPK1 protein] (PMID 34755645)
- Aspirin inhibits the reaction [HMGB1 protein results in increased phosphorylation of MAPK3 protein] (PMID 34755645)
- Aspirin inhibits the reaction [HMGB1 protein results in increased phosphorylation of NFKBIA protein] (PMID 34755645)
- HNMT gene SNP affects the susceptibility to Aspirin (PMID 20485159)
- Aspirin inhibits the reaction [[lipopolysaccharide, Escherichia coli O111 B4 co-treated with IL1B protein] results in increased expression of ICAM1 protein] (PMID 14762100)
- Celecoxib inhibits the reaction [Aspirin inhibits the reaction [[lipopolysaccharide, Escherichia coli O111 B4 co-treated with IL1B protein] results in increased expression of ICAM1 protein]] (PMID 14762100)
- IDO1 affects the susceptibility to Aspirin (PMID 19489917)
- Aspirin inhibits the reaction [[Lipopolysaccharides co-treated with IFNG protein] results in increased secretion of [IL12A protein binds to IL12B protein]] (PMID 15379866)
- Aspirin inhibits the reaction [[Tetradecanoylphorbol Acetate co-treated with Ionomycin] results in increased secretion of IFNG protein] (PMID 15379866)
- Aspirin inhibits the reaction [thrombin receptor-activating peptide SFLLRNPNDKY analog results in increased secretion of IGLC2 protein] (PMID 17303692)
- IL10 polymorphism affects the susceptibility to Aspirin (PMID 19222424)
- IL10 polymorphism results in increased susceptibility to Aspirin (PMID 16030091)
- IL13 polymorphism affects the susceptibility to Aspirin (PMID 22123380)
- IL17A polymorphism affects the susceptibility to Aspirin (PMID 22123380)
- IL18 polymorphism affects the susceptibility to Aspirin (PMID 21692767)
- [Aspirin co-treated with IL1A] results in increased expression of TNF mRNA (PMID 14742690)
- Aspirin promotes the reaction [IL1A results in increased expression of IL1B mRNA] (PMID 14742690)
- Aspirin promotes the reaction [IL1A results in increased expression of IL6 mRNA] (PMID 14742690)
- Aspirin promotes the reaction [IL1A results in increased expression of PTGS2 mRNA] (PMID 14742690)
- Aspirin promotes the reaction [IL1A results in increased expression of PTGS2 protein] (PMID 14742690)
- Aspirin promotes the reaction [IL1A results in increased phosphorylation of MAPK14 protein] (PMID 14742690)
- IL1A promotes the reaction [Aspirin results in increased expression of PTGS2 mRNA] (PMID 14742690)
- IL1A promotes the reaction [Aspirin results in increased expression of PTGS2 protein] (PMID 14742690)
- IL1A promotes the reaction [Aspirin results in increased phosphorylation of MAPK14 protein] (PMID 14742690)
- 6-hydroxy-2,5,7,8-tetramethylchroman-2-carboxylic acid promotes the reaction [Aspirin inhibits the reaction [IL1B results in increased chemical synthesis of Dinoprostone]] (PMID 16529823)
- Ascorbic Acid promotes the reaction [Aspirin inhibits the reaction [IL1B results in increased chemical synthesis of 8-epi-prostaglandin F2alpha]] (PMID 16529823)
- Ascorbic Acid promotes the reaction [Aspirin inhibits the reaction [IL1B results in increased chemical synthesis of Dinoprostone]] (PMID 16529823)
- Aspirin inhibits the reaction [IL1B results in increased chemical synthesis of 8-epi-prostaglandin F2alpha] (PMID 16529823)
- Aspirin inhibits the reaction [IL1B results in increased chemical synthesis of Dinoprostone] (PMID 16529823)
- Aspirin inhibits the reaction [[lipopolysaccharide, Escherichia coli O111 B4 co-treated with IL1B protein] results in increased abundance of Dinoprostone] (PMID 14762100)
- Aspirin inhibits the reaction [Lipopolysaccharides results in increased expression of IL1B protein] (PMID 19164858)
- Celecoxib promotes the reaction [Aspirin inhibits the reaction [[lipopolysaccharide, Escherichia coli O111 B4 co-treated with IL1B protein] results in increased abundance of Dinoprostone]] (PMID 14762100)
- IL1B polymorphism affects the susceptibility to Aspirin (PMID 22132000)
- Naproxen promotes the reaction [Aspirin inhibits the reaction [[lipopolysaccharide, Escherichia coli O111 B4 co-treated with IL1B protein] results in increased abundance of Dinoprostone]] (PMID 14762100)
- rofecoxib promotes the reaction [Aspirin inhibits the reaction [[lipopolysaccharide, Escherichia coli O111 B4 co-treated with IL1B protein] results in increased abundance of Dinoprostone]] (PMID 14762100)
- IL1R2 affects the susceptibility to Aspirin (PMID 19489917)
- Aspirin inhibits the reaction [Salmonella Vaccines results in increased expression of IL1RN protein] (PMID 12045164)
- Aspirin inhibits the reaction [[Tetradecanoylphorbol Acetate co-treated with Ionomycin] results in increased secretion of IL2 protein] (PMID 15379866)
- Aspirin inhibits the reaction [IL4 results in increased activity of STAT6 protein] (PMID 19767084)
- Aspirin inhibits the reaction [IL4 results in increased phosphorylation of STAT6 protein] (PMID 19767084)
- Aspirin inhibits the reaction [Lipopolysaccharides results in increased secretion of IL6 protein] (PMID 15379866)
- Aspirin results in decreased expression of and results in decreased secretion of IL6 protein (PMID 19595669)
- IL6 protein inhibits the reaction [Aspirin results in decreased expression of STAT3 protein modified form] (PMID 19595669)
- IRS1 polymorphism affects the susceptibility to Aspirin (PMID 15066917)
- ITGA2 gene SNP affects the susceptibility to [Aspirin co-treated with Clopidogrel] (PMID 15205592, 16214444)
- ITGA2 gene SNP affects the susceptibility to [Aspirin co-treated with Clopidogrel co-treated with Adenosine Diphosphate] (PMID 16214444)
- ITGA2 gene SNP affects the susceptibility to [Aspirin co-treated with Clopidogrel co-treated with Epinephrine] (PMID 16214444)
- ITGA2 polymorphism results in decreased susceptibility to Aspirin (PMID 18231737)
- Aspirin inhibits the reaction [Arachidonic Acid results in increased expression of ITGA2B protein] (PMID 18413191)
- Aspirin results in decreased expression of [ITGA2B protein binds to ITGB2 protein] (PMID 15140583)
- Aspirin results in decreased expression of [ITGA2B protein binds to ITGB3 protein] (PMID 15381054)
- Glucose inhibits the reaction [Aspirin inhibits the reaction [Arachidonic Acid results in increased expression of ITGA2B protein]] (PMID 18413191)
- Aspirin inhibits the reaction [Arachidonic Acid results in increased expression of ITGB3 protein] (PMID 18413191)
- Glucose inhibits the reaction [Aspirin inhibits the reaction [Arachidonic Acid results in increased expression of ITGB3 protein]] (PMID 18413191)
- ITGB3 gene polymorphism affects the susceptibility to Aspirin (PMID 17184645)
- ITGB3 gene polymorphism results in decreased susceptibility to Aspirin (PMID 13678940)
- ITGB3 polymorphism results in decreased susceptibility to Aspirin (PMID 16153930)
- ITGB3 results in decreased susceptibility to Aspirin (PMID 15840736)
- Aspirin inhibits the reaction [Glucose results in increased expression of JUN protein] (PMID 16600694)
- Aspirin promotes the reaction [JUN protein binds to PLAUR promoter] (PMID 16893520)
- KIF3A polymorphism affects the susceptibility to Aspirin (PMID 20922562)
- Aspirin inhibits the reaction [LDLR gene mutant form promotes the reaction [Arachidonic Acid results in increased abundance of 11-dehydro-thromboxane B2]] (PMID 20530721)
- Aspirin promotes the reaction [Cholesterol, LDL binds to LDLR protein] (PMID 10395027)
- Aspirin promotes the reaction [[Cholesterol, LDL binds to LDLR protein] which results in increased degradation of Cholesterol, LDL] (PMID 10395027)
- Aspirin inhibits the reaction [Deoxycholic Acid results in increased cleavage of LMNA protein] (PMID 17644113)
- LPA gene SNP affects the susceptibility to Aspirin (PMID 18775538)
- LTA gene SNP affects the susceptibility to Aspirin (PMID 16931544)
- LTC4S affects the susceptibility to Aspirin (PMID 19767084)
- LTC4S gene SNP affects the susceptibility to Aspirin (PMID 20485159)
- LTC4S polymorphism affects the susceptibility to Aspirin (PMID 15100686, 16433794, 19862937)
- Aspirin results in decreased phosphorylation of and results in decreased activity of MAPK1 protein (PMID 20116423)
- Aspirin results in decreased phosphorylation of and results in decreased activity of MAPK3 protein (PMID 20116423)
- Aspirin results in increased degradation of and results in decreased expression of MCL1 protein (PMID 20116423)
- MS4A2 polymorphism affects the susceptibility to Aspirin (PMID 16839402)
- MS4A2 SNP affects the susceptibility to Aspirin (PMID 18379861, 18534082)
- Aspirin results in decreased phosphorylation of and results in increased expression of MTOR protein (PMID 23363784)
- NAT2 polymorphism affects the susceptibility to Aspirin (PMID 20602614)
- Aspirin inhibits the reaction [TNF protein results in increased activity of NFKB1 protein] (PMID 15489888)
- Aspirin inhibits the reaction [TNF protein results in increased activity of [NFKB1 protein binds to RELA protein]] (PMID 15489888)
- Aspirin promotes the reaction [NFKB1 protein binds to SAT1 promoter] (PMID 16262603)
- Aspirin inhibits the reaction [Hydrogen Peroxide results in increased phosphorylation of and results in increased degradation of NFKBIA protein] (PMID 14753751)
- Aspirin inhibits the reaction [Lipopolysaccharides results in increased degradation of NFKBIA protein] (PMID 16936242)
- Aspirin inhibits the reaction [TNF protein results in increased degradation of NFKBIA protein] (PMID 15489888)
- Aspirin inhibits the reaction [TNF results in increased degradation of NFKBIA protein] (PMID 15036249)
- Aspirin inhibits the reaction [TNF results in increased phosphorylation of NFKBIA protein] (PMID 15036249)
- Aspirin results in decreased phosphorylation of and results in increased expression of NFKBIA protein (PMID 16199534)
- Aspirin inhibits the reaction [Hydrogen Peroxide results in increased phosphorylation of and results in increased degradation of NFKBIB protein] (PMID 14753751)
- Aspirin inhibits the reaction [TNF results in increased phosphorylation of NFKBIB protein] (PMID 15036249)
- NLRP3 SNP affects the susceptibility to Aspirin (PMID 19767079)
- Ascorbic Acid inhibits the reaction [Aspirin results in increased expression of NOS2 protein] (PMID 17218764)
- Aspirin inhibits the reaction [Everolimus results in decreased expression of NOS3 protein] (PMID 19520256)
- Aspirin inhibits the reaction [Paclitaxel results in decreased expression of NOS3 protein] (PMID 19520256)
- Aspirin inhibits the reaction [Sirolimus results in decreased expression of NOS3 protein] (PMID 19520256)
- Aspirin results in increased acetylation of and results in increased activity of NOS3 protein (PMID 20705923)
- [Carvedilol co-treated with temocapril hydrochloride co-treated with Spironolactone co-treated with Aspirin] affects the expression of NPPB protein (PMID 21378469)
- Acetylcysteine inhibits the reaction [Aspirin analog results in increased activity of NQO1 protein] (PMID 23035985)
- ODC1 polymorphism results in increased susceptibility to Aspirin (PMID 18413818)
- Aspirin inhibits the reaction [thrombin receptor-activating peptide SFLLRNPNDKY analog results in increased secretion of OSM protein] (PMID 17303692)
- P2RY1 affects the susceptibility to Aspirin (PMID 17559347)
- P2RY1 polymorphism results in decreased susceptibility to Aspirin (PMID 21429568)
- P2RY1 SNP results in decreased susceptibility to Aspirin (PMID 15757620)
- [Aspirin co-treated with TNFSF10 protein] results in increased cleavage of PARP1 protein (PMID 18483385)
- Aspirin inhibits the reaction [Deoxycholic Acid results in increased cleavage of PARP1 protein] (PMID 17644113)
- Aspirin promotes the reaction [TNFSF10 protein results in increased cleavage of PARP1 protein] (PMID 16199534)
- Aspirin promotes the reaction [Troglitazone results in increased cleavage of PARP1 protein] (PMID 19908241)
- Aspirin results in increased cleavage of and results in increased activity of PARP1 protein (PMID 15481331)
- Troglitazone promotes the reaction [Aspirin results in increased cleavage of PARP1 protein] (PMID 19908241)
- Aspirin promotes the reaction [Adenosine Diphosphate results in increased secretion of PDGFB protein] (PMID 17303692)
- Aspirin inhibits the reaction [thrombin receptor-activating peptide SFLLRNPNDKY analog results in increased secretion of PF4 protein] (PMID 17303692)
- Aspirin inhibits the reaction [thrombin receptor-activating peptide SFLLRNPNDKY analog results in increased secretion of PF4V1 protein] (PMID 17303692)
- PMAIP1 results in increased susceptibility to Aspirin (PMID 19936928)
- Aspirin inhibits the reaction [Niacin results in increased activity of PPARG protein] (PMID 16386710)
- Aspirin inhibits the reaction [thrombin receptor-activating peptide SFLLRNPNDKY analog results in increased secretion of PPBP protein] (PMID 17303692)
- Aspirin inhibits the reaction [Deoxycholic Acid results in increased expression of PRKCB protein] (PMID 17644113)
- Aspirin inhibits the reaction [Deoxycholic Acid results in increased cleavage of PRKCE protein] (PMID 17644113)
- PTGDR2 gene SNP affects the susceptibility to Aspirin (PMID 20485159)
- PTGER2 SNP affects the susceptibility to Aspirin (PMID 15496426)
- PTGER3 polymorphism affects the susceptibility to Aspirin (PMID 20587336)
- PTGIR gene SNP affects the susceptibility to Aspirin (PMID 20485159)
- Aspirin inhibits the reaction [Arachidonic Acid results in increased activity of PTGS1 protein] (PMID 21163909)
- Aspirin inhibits the reaction [[Arachidonic Acid results in increased activity of PTGS1 protein] which results in increased susceptibility to Methamphetamine] (PMID 21163909)
- Aspirin inhibits the reaction [PTGS1 protein results in increased susceptibility to Methamphetamine] (PMID 21163909)
- [Aspirin results in increased acetylation of PTGS1 protein] which results in decreased chemical synthesis of Thromboxane A2 (PMID 16484611)
- PTGS1 gene polymorphism results in decreased susceptibility to Aspirin (PMID 16493486)
- PTGS1 gene SNP results in decreased susceptibility to Aspirin (PMID 16150050)
- PTGS1 polymorphism affects the susceptibility to Aspirin (PMID 19390185)
- Ascorbic Acid inhibits the reaction [Aspirin results in increased expression of PTGS2 mRNA] (PMID 17218764)
- Aspirin inhibits the reaction [Arachidonic Acid results in increased activity of PTGS2 protein] (PMID 21163909)
- Aspirin inhibits the reaction [[Arachidonic Acid results in increased activity of PTGS2 protein] which results in increased susceptibility to Methamphetamine] (PMID 21163909)
- Aspirin inhibits the reaction [PTGS2 protein results in increased susceptibility to Methamphetamine] (PMID 21163909)
- Aspirin inhibits the reaction [TNF protein results in increased expression of PTGS2 protein] (PMID 15489888)
- Aspirin inhibits the reaction [TNF results in increased expression of PTGS2 mRNA] (PMID 19493461)
- Aspirin inhibits the reaction [TNF results in increased expression of PTGS2 protein] (PMID 19493461)
- PTGS2 gene SNP affects the susceptibility to Aspirin (PMID 20485159)
- PTGS2 SNP affects the susceptibility to Aspirin (PMID 19755647)
- SB 203580 inhibits the reaction [Aspirin results in decreased degradation of PTGS2 mRNA] (PMID 14742690)
- SB 203580 inhibits the reaction [Aspirin results in increased expression of PTGS2 mRNA] (PMID 14742690)
- SB 203580 inhibits the reaction [Aspirin results in increased expression of PTGS2 protein] (PMID 14742690)
- Aspirin inhibits the reaction [Troglitazone results in decreased expression of RB1 protein modified form] (PMID 19908241)
- Aspirin promotes the reaction [Troglitazone results in increased expression of RB1 protein] (PMID 19908241)
- Troglitazone inhibits the reaction [Aspirin results in decreased expression of RB1 protein modified form] (PMID 19908241)
- Troglitazone promotes the reaction [Aspirin results in increased expression of RB1 protein] (PMID 19908241)
- Aspirin inhibits the reaction [Glucose results in increased expression of RELA protein] (PMID 16600694)
- Aspirin inhibits the reaction [Lipopolysaccharides results in increased expression of RELA protein] (PMID 10328874)
- Aspirin inhibits the reaction [TNF protein results in increased activity of RELA protein] (PMID 15489888)
- Aspirin results in decreased localization of and results in decreased activity of RELA protein (PMID 20137092)
- RGS7BP polymorphism affects the susceptibility to Aspirin (PMID 21457877)
- Aspirin results in increased expression of and results in increased activity of SAT1 protein (PMID 16262603)
- Aspirin inhibits the reaction [thrombin receptor-activating peptide SFLLRNPNDKY analog results in increased secretion of SBSN protein] (PMID 17303692)
- [Aspirin co-treated with Fenofibrate] results in increased expression of SCARB1 protein (PMID 16816107)
- Aspirin inhibits the reaction [Niacin results in increased expression of SCARB1 mRNA] (PMID 15037193)
- Aspirin results in decreased expression of and results in decreased activity of SCARB1 protein (PMID 16816107)
- Aspirin results in increased expression of and results in increased activity of SCARB1 protein (PMID 16816107)
- Aspirin inhibits the reaction [Arachidonic Acid results in increased expression of SELP protein] (PMID 17543677, 18413191)
- Glucose inhibits the reaction [Aspirin inhibits the reaction [Arachidonic Acid results in increased expression of SELP protein]] (PMID 18413191)
- Aspirin inhibits the reaction [thrombin receptor-activating peptide SFLLRNPNDKY analog results in increased secretion of SERPINA1 protein] (PMID 17303692)
- Aspirin inhibits the reaction [Everolimus results in decreased expression of SIRT1 protein] (PMID 19520256)
- Aspirin inhibits the reaction [Paclitaxel results in decreased expression of SIRT1 protein] (PMID 19520256)
- Aspirin inhibits the reaction [Sirolimus results in decreased expression of SIRT1 protein] (PMID 19520256)
- Aspirin affects the reaction [SLC16A1 protein results in increased uptake of Butyrates] (PMID 19023563)
- SLC22A2 polymorphism affects the susceptibility to Aspirin (PMID 21346370)
- SLC6A12 polymorphism affects the susceptibility to Aspirin (PMID 20597903)
- SMAP2 protein affects the susceptibility to Aspirin (PMID 20831471)
- Aspirin inhibits the reaction [thrombin receptor-activating peptide SFLLRNPNDKY analog results in increased secretion of SPARC protein] (PMID 17303692)
- STK10 polymorphism affects the susceptibility to Aspirin (PMID 21905501)
- Aspirin results in increased phosphorylation of and results in increased activity of SYK protein (PMID 24153330)
- TAP2 SNP affects the susceptibility to Aspirin (PMID 21796142)
- TBX21 SNP affects the susceptibility to Aspirin (PMID 15806396)
- TBXA2R gene SNP affects the susceptibility to Aspirin (PMID 20485159)
- TBXA2R polymorphism affects the susceptibility to Aspirin (PMID 21070398)
- TBXA2R SNP results in decreased susceptibility to Aspirin (PMID 17245331)
- TBXAS1 polymorphism affects the susceptibility to Aspirin (PMID 21449675)
- TCF4 protein promotes the reaction [Aspirin results in increased susceptibility to TNFSF10 protein] (PMID 21171083)
- Aspirin inhibits the reaction [thrombin receptor-activating peptide SFLLRNPNDKY analog results in increased secretion of TF protein] (PMID 17303692)
- TGFB1 promoter SNP results in increased susceptibility to Aspirin (PMID 19138248)
- Aspirin inhibits the reaction [thrombin receptor-activating peptide SFLLRNPNDKY analog results in increased secretion of THBS1 protein] (PMID 17303692)
- TLR3 polymorphism affects the susceptibility to Aspirin (PMID 21461252)
- Aspirin inhibits the reaction [Lipopolysaccharides results in increased expression of TNF protein] (PMID 10328874)
- Aspirin inhibits the reaction [Lipopolysaccharides results in increased secretion of TNF protein] (PMID 15379866)
- Aspirin promotes the reaction [Salmonella Vaccines results in increased expression of TNF protein] (PMID 12045164)
- TNF gene SNP affects the susceptibility to Aspirin (PMID 20485159)
- TNF polymorphism affects the susceptibility to Aspirin (PMID 17516296)
- TNFRSF10B protein results in decreased susceptibility to Aspirin (PMID 18483385)
- Aspirin inhibits the reaction [sodium bichromate results in increased expression of TP53 protein] (PMID 10942736)
- Aspirin inhibits the reaction [Tetradecanoylphorbol Acetate results in increased expression of TYMP mRNA] (PMID 14573775)
